# Gpr37l1-Ptch1 complex
Organism: Mus musculus
Source: CORUM 5.0

Subunits:
1. Gpr37l1
2. Ptch1